Pathway figure: C4d Deposition after Allogeneic Renal Transplantation in Rats Is Involved in Initial Apoptotic Cell Clearance
Paper: C4d Deposition after Allogeneic Renal Transplantation in Rats Is Involved in Initial Apoptotic Cell Clearance. Stefan Reuter, et al. Cells. 2021 Dec;10(12):3499. PMC8700759, F6
Possible Homo sapiens genes, matched automatically to the figure's text: CASP4, BID, MCL1, TNF, HTRA2, BAX, ROCK1, GAS2, DIABLO, APAF1, ENDOG
Possible Mus musculus genes, matched automatically to the figure's text: Casp4, Bid, Mcl1, Fasl, Tnf, Htra2, Bax, Rock1, Gas2, Diablo, ras, Apaf1, Endog

Caption: Induced expression of genes involved in death receptor signalling. Ingenuity Pathways Knowledge Base was used to display pathways containing multiple differently expressed genes. Significantly regulated genes after allogeneic transplantation compared to syngeneic transplantation were mapped with the death receptor signalling pathway. The lines indicate the type of relationships. Solid lines indicate a direct and dotted lines an indirect interaction. Upregulated genes are highlighted in green, downregulated genes are highlighted in red.
